MEIS2
Type: protein
Organism: Homo sapiens
Identifier: O14770
Protein name: Homeobox protein Meis2

Targets:
MEIS2 increases the expression of CDH1 by transcriptional regulation. PMID 21746878
MEIS2 increases the expression of CDKN2A by transcriptional regulation. PMID 21746878